Mir326 (MGI:MGI:3619338)
Organism: Mus musculus
Type: Gene Ontology causal activity model

Annotated activities:
- Mir326 acts causally upstream of or within regulation of gene expression [PMID 19838199]
- Mir326 acts causally upstream of or within sensory perception of sound [PMID 23646144]
- Mir326 acts causally upstream of or within positive regulation of T-helper 17 cell differentiation [PMID 19838199]
Other statements:
- Mir326 (part of RISC complex) [PMID 23185045]